RHEA:26297: thiazole synthase (part 2 of 2)

- Methylobacillus flagellatus (strain ATCC 51484 / DSM 6875 / VKM B-1610 / KT): thiG, Thiazole synthase (Q1GXY7; by sequence model)
- Methylobacterium nodulans (strain LMG 21967 / CNCM I-2342 / ORS 2060): thiG, Thiazole synthase (B8IPG1; by sequence model)
- Methylobacterium sp. (strain 4-46): thiG, Thiazole synthase (B0UHP4; by sequence model)
- Methylococcus capsulatus (strain ATCC 33009 / NCIMB 11132 / Bath): thiG, Thiazole synthase (Q609Z5; by sequence model)
- Moorella thermoacetica (strain ATCC 39073 / JCM 9320): thiG, Thiazole synthase (Q2RHX4; by sequence model)
- Mycobacterium avium (strain 104): thiG, Thiazole synthase (A0QLT3; by sequence model)
- Mycobacterium bovis (strain ATCC BAA-935 / AF2122/97): thiG, Thiazole synthase (P59948)
- Mycobacterium bovis (strain BCG / Pasteur 1173P2): thiG, Thiazole synthase (A1KFN9; by sequence model)
- Mycobacterium bovis (strain BCG / Tokyo 172 / ATCC 35737 / TMC 1019): thiG, Thiazole synthase (C1AK93; by sequence model)
- Mycobacterium leprae (strain Br4923): thiG, Thiazole synthase (B8ZU92; by sequence model)
- Mycobacterium leprae (strain TN): thiG, Thiazole synthase (Q9ZBL2; by sequence model)
- Mycobacterium marinum (strain ATCC BAA-535 / M): thiG, Thiazole synthase (B2HQ02; by sequence model)
- Mycobacterium tuberculosis (strain ATCC 25177 / H37Ra): thiG, Thiazole synthase (A5TZE3; by sequence model)
- Mycobacterium tuberculosis (strain ATCC 25618 / H37Rv): thiG, Thiazole synthase (P9WG73; by sequence model)
- Mycobacterium tuberculosis (strain CDC 1551 / Oshkosh): thiG, Thiazole synthase (P9WG72; by sequence model)
- Mycobacterium ulcerans (strain Agy99): thiG, Thiazole synthase (A0PRX9; by sequence model)
- Mycolicibacterium paratuberculosis (strain ATCC BAA-968 / K-10) (Mycobacterium paratuberculosis): thiG, Thiazole synthase (Q73T20; by sequence model)
- Mycolicibacterium smegmatis (strain ATCC 700084 / mc(2)155) (Mycobacterium smegmatis): thiG, Thiazole synthase (A0QQL0; by sequence model)
- Myxococcus xanthus (strain DK1622): thiG, Thiazole synthase (Q1D7A6; by sequence model)
- Nautilia profundicola (strain ATCC BAA-1463 / DSM 18972 / AmH): thiG, Thiazole synthase (B9L7B6; by sequence model)
- Neisseria gonorrhoeae (strain ATCC 700825 / FA 1090): thiG, Thiazole synthase (Q5F5C4; by sequence model)
- Neisseria meningitidis serogroup A / serotype 4A (strain DSM 15465 / Z2491): thiG, Thiazole synthase (Q9JWI4; by sequence model)
- Neisseria meningitidis serogroup B (strain ATCC BAA-335 / MC58): thiG, Thiazole synthase (Q9JXF5; by sequence model)
- Neisseria meningitidis serogroup C (strain 053442): thiG, Thiazole synthase (A9M072; by sequence model)
- Neisseria meningitidis serogroup C / serotype 2a (strain ATCC 700532 / DSM 15464 / FAM18): thiG, Thiazole synthase (A1KWF0; by sequence model)
- Nitratiruptor sp. (strain SB155-2): thiG, Thiazole synthase (A6Q1C9; by sequence model)
- Nitrobacter hamburgensis (strain DSM 10229 / NCIMB 13809 / X14): thiG, Thiazole synthase (Q1QJD6; by sequence model)
- Nitrobacter winogradskyi (strain ATCC 25391 / DSM 10237 / CIP 104748 / NCIMB 11846 / Nb-255): thiG, Thiazole synthase (Q3SPS2; by sequence model)
- Nitrosococcus oceani (strain ATCC 19707 / BCRC 17464 / JCM 30415 / NCIMB 11848 / C-107): thiG, Thiazole synthase (Q3JAP1; by sequence model)
- Nitrosomonas europaea (strain ATCC 19718 / CIP 103999 / KCTC 2705 / NBRC 14298): thiG, Thiazole synthase (Q82XI7; by sequence model)
- Nitrosomonas eutropha (strain DSM 101675 / C91 / Nm57): thiG, Thiazole synthase (Q0AJ67; by sequence model)
- Nitrosospira multiformis (strain ATCC 25196 / NCIMB 11849 / C 71): thiG, Thiazole synthase (Q2YCZ2; by sequence model)
- Nocardia farcinica (strain IFM 10152): thiG, Thiazole synthase (Q5YNQ2; by sequence model)
- Nostoc sp. (strain PCC 7120 / SAG 25.82 / UTEX 2576): thiO/thiG, Bifunctional protein ThiO/ThiG (Q8YRC9)
- Novosphingobium aromaticivorans (strain ATCC 700278 / DSM 12444 / CCUG 56034 / CIP 105152 / NBRC 16084 / F199): thiG, Thiazole synthase (Q2G348; by sequence model)
- Oleidesulfovibrio alaskensis (strain ATCC BAA-1058 / DSM 17464 / G20) (Desulfovibrio alaskensis): thiG, Thiazole synthase (Q311P4; by sequence model)
- Paracidovorax citrulli (strain AAC00-1) (Acidovorax citrulli): thiG, Thiazole synthase (A1TRP8; by sequence model)
- Paracoccus denitrificans (strain Pd 1222): thiG, Thiazole synthase (A1AY12; by sequence model)
- Parafrankia sp. (strain EAN1pec): thiG, Thiazole synthase (A8LFH1; by sequence model)
- Paramagnetospirillum magneticum (strain ATCC 700264 / AMB-1) (Magnetospirillum magneticum): thiG, Thiazole synthase (Q2W3R9; by sequence model)
- Parasynechococcus marenigrum (strain WH8102): thiG, Thiazole synthase (Q7UA46; by sequence model)
- Pectobacterium atrosepticum (strain SCRI 1043 / ATCC BAA-672) (Erwinia carotovora subsp. atroseptica): thiG, Thiazole synthase (Q6DAM4; by sequence model)
- Pectobacterium carotovorum subsp. carotovorum (strain PC1): thiG, Thiazole synthase (C6DHS2; by sequence model)
- Pelagibacter ubique (strain HTCC1062): thiG, Thiazole synthase (Q4FMP0; by sequence model)
- Pelodictyon phaeoclathratiforme (strain DSM 5477 / BU-1): thiG, Thiazole synthase (B4SCL0; by sequence model)
- Pelotomaculum thermopropionicum (strain DSM 13744 / JCM 10971 / SI): thiG, Thiazole synthase (A5D4K1; by sequence model)
- Persephonella marina (strain DSM 14350 / EX-H1): thiG, Thiazole synthase (C0QUK5; by sequence model)
- Phaeodactylum tricornutum (strain CCAP 1055/1): thiG, Thiazole synthase (A0T0L1; by sequence model)
- Phenylobacterium zucineum (strain HLK1): thiG, Thiazole synthase (B4RCS1; by sequence model)
- Phocaeicola vulgatus (strain ATCC 8482 / DSM 1447 / JCM 5826 / CCUG 4940 / NBRC 14291 / NCTC 11154) (Bacteroides vulgatus): thiG, Thiazole synthase (A6L646; by sequence model)
- Photobacterium profundum (strain SS9): thiG, Thiazole synthase (Q6LVX7; by sequence model)
- Photorhabdus laumondii subsp. laumondii (strain DSM 15139 / CIP 105565 / TT01) (Photorhabdus luminescens subsp. laumondii): thiG, Thiazole synthase (Q7N966; by sequence model)
- Porphyra purpurea (Red seaweed) (Ulva purpurea): thiG, Thiazole synthase (P51361; by sequence model)
- Porphyromonas gingivalis (strain ATCC 33277 / DSM 20709 / CIP 103683 / JCM 12257 / NCTC 11834 / 2561): thiG, Thiazole synthase (B2RH32; by sequence model)
- Porphyromonas gingivalis (strain ATCC BAA-308 / W83): thiG, Thiazole synthase (Q7MT73; by sequence model)
- Prochlorococcus marinus (strain AS9601): thiG, Thiazole synthase (A2BTP5; by sequence model)
- Prochlorococcus marinus (strain MIT 9215): thiG, Thiazole synthase (A8G7G9; by sequence model)
- Prochlorococcus marinus (strain MIT 9301): thiG, Thiazole synthase (A3PFF2; by sequence model)
- Prochlorococcus marinus (strain MIT 9312): thiG1, Thiazole synthase (Q317X8; by sequence model)
- Prochlorococcus marinus (strain MIT 9313): thiG, Thiazole synthase (Q7V9A2; by sequence model)
- Prochlorococcus marinus (strain MIT 9515): thiG, Thiazole synthase (A2BZ50; by sequence model)
- Prochlorococcus marinus (strain NATL1A): thiG, Thiazole synthase (A2C5C9; by sequence model)
- Prochlorococcus marinus (strain NATL2A): thiG, Thiazole synthase (Q46IC6; by sequence model)
- Prochlorococcus marinus (strain SARG / CCMP1375 / SS120): thiG, Thiazole synthase (Q7V9K9; by sequence model)
- Prochlorococcus marinus subsp. pastoris (strain CCMP1986 / NIES-2087 / MED4): thiG, Thiazole synthase (Q7UZJ9; by sequence model)
- Proteus mirabilis (strain HI4320): thiG, Thiazole synthase (B4EYU5; by sequence model)
- Pseudoalteromonas translucida (strain TAC 125): thiG, Thiazole synthase (Q3IFN6; by sequence model)
- Pseudomonas aeruginosa (strain ATCC 15692 / DSM 22644 / CIP 104116 / JCM 14847 / LMG 12228 / 1C / PRS 101 / PAO1): thiG, Thiazole synthase (Q9I6B4; by sequence model)
- Pseudomonas aeruginosa (strain LESB58): thiG, Thiazole synthase (B7V3W7; by sequence model)
- Pseudomonas aeruginosa (strain UCBPP-PA14): thiG, Thiazole synthase (Q02U32; by sequence model)
- Pseudomonas entomophila (strain DSM 28517 / CCUG 61470 / CECT 7985 / L48): thiG, Thiazole synthase (Q1IGD3; by sequence model)
- Pseudomonas fluorescens (strain ATCC BAA-477 / NRRL B-23932 / Pf-5): thiG, Thiazole synthase (Q4K4C5; by sequence model)
- Pseudomonas fluorescens (strain Pf0-1): thiG, Thiazole synthase (Q3K587; by sequence model)
- Pseudomonas fluorescens (strain SBW25): thiG, Thiazole synthase (C3K3L7; by sequence model)
- Pseudomonas paraeruginosa (strain DSM 24068 / PA7) (Pseudomonas aeruginosa (strain PA7)): thiG, Thiazole synthase (A6UYJ0; by sequence model)
- Pseudomonas putida (strain ATCC 47054 / DSM 6125 / CFBP 8728 / NCIMB 11950 / KT2440): thiG, Thiazole synthase (Q88CS6; by sequence model)
- Pseudomonas putida (strain ATCC 700007 / DSM 6899 / JCM 31910 / BCRC 17059 / LMG 24140 / F1): thiG, Thiazole synthase (A5WAD7; by sequence model)
- Pseudomonas putida (strain GB-1): thiG, Thiazole synthase (B0KN58; by sequence model)
- Pseudomonas putida (strain W619): thiG, Thiazole synthase (B1J2G8; by sequence model)
- Pseudomonas savastanoi pv. phaseolicola (strain 1448A / Race 6) (Pseudomonas syringae pv. phaseolicola (strain 1448A / Race 6)): thiG, Thiazole synthase (Q48CL9; by sequence model)
- Pseudomonas syringae pv. syringae (strain B728a): thiG, Thiazole synthase (Q4ZM55; by sequence model)
- Pseudomonas syringae pv. tomato (strain ATCC BAA-871 / DC3000): thiG, Thiazole synthase (Q88AF6; by sequence model)
- Psychrobacter arcticus (strain DSM 17307 / VKM B-2377 / 273-4): thiG, Thiazole synthase (Q4FV61; by sequence model)
- Psychrobacter cryohalolentis (strain ATCC BAA-1226 / DSM 17306 / VKM B-2378 / K5): thiG, Thiazole synthase (Q1QE71; by sequence model)
- Pyropia yezoensis (Susabi-nori) (Porphyra yezoensis): thiG, Thiazole synthase (Q1XDC6; by sequence model)
- Ralstonia nicotianae (strain ATCC BAA-1114 / GMI1000) (Ralstonia solanacearum): thiG, Thiazole synthase (Q8Y372; by sequence model)
- Ralstonia pickettii (strain 12J): thiG, Thiazole synthase (B2U764; by sequence model)
- Rhizobium etli (strain ATCC 51251 / DSM 11541 / JCM 21823 / NBRC 15573 / CFN 42): thiG, Thiazole synthase (O34293; by sequence model)
- Rhizobium meliloti (strain 1021) (Ensifer meliloti) (Sinorhizobium meliloti): thiG, Thiazole synthase (P58264; by sequence model)
- Rhizobium rhizogenes (strain K84 / ATCC BAA-868) (Agrobacterium radiobacter): thiG, Thiazole synthase (B9JMX8; by sequence model)
- Rhodopirellula baltica (strain DSM 10527 / NCIMB 13988 / SH1): thiG, Thiazole synthase (Q7US84; by sequence model)
- Rhodopseudomonas palustris (strain ATCC BAA-98 / CGA009): thiG, Thiazole synthase (Q6N3W7; by sequence model)
- Rhodopseudomonas palustris (strain BisA53): thiG, Thiazole synthase (Q07PW9; by sequence model)
- Rhodopseudomonas palustris (strain BisB18): thiG, Thiazole synthase (Q216G8; by sequence model)
- Rhodopseudomonas palustris (strain BisB5): thiG, Thiazole synthase (Q133T5; by sequence model)
- Rhodopseudomonas palustris (strain HaA2): thiG, Thiazole synthase (Q2IYP6; by sequence model)
- Rhodopseudomonas palustris (strain TIE-1): thiG, Thiazole synthase (B3QFS7; by sequence model)
- Rhodospirillum rubrum (strain ATCC 11170 / ATH 1.1.1 / DSM 467 / LMG 4362 / NCIMB 8255 / S1): thiG, Thiazole synthase (Q2RRL3; by sequence model)
- Roseobacter denitrificans (strain ATCC 33942 / OCh 114) (Erythrobacter sp. (strain OCh 114)) (Roseobacter denitrificans): thiG, Thiazole synthase (Q16C60; by sequence model)
- Ruegeria pomeroyi (strain ATCC 700808 / DSM 15171 / DSS-3) (Silicibacter pomeroyi): thiG, Thiazole synthase (Q5LWJ1; by sequence model)
- Salinibacter ruber (strain DSM 13855 / M31): thiG, Thiazole synthase (Q2S371; by sequence model)
- Salinispora arenicola (strain CNS-205): thiG, Thiazole synthase (A8M4E3; by sequence model)
- Salmonella agona (strain SL483): thiG, Thiazole synthase (B5F1H3; by sequence model)
- Salmonella arizonae (strain ATCC BAA-731 / CDC346-86 / RSK2980): thiG, Thiazole synthase (A9MHE0; by sequence model)
- Salmonella choleraesuis (strain SC-B67): thiG, Thiazole synthase (Q57H64; by sequence model)
- Salmonella enteritidis PT4 (strain P125109): thiG, Thiazole synthase (B5QYE5; by sequence model)
- Salmonella gallinarum (strain 287/91 / NCTC 13346): thiG, Thiazole synthase (B5RFJ4; by sequence model)
- Salmonella paratyphi A (strain AKU_12601): thiG, Thiazole synthase (B5BJQ9; by sequence model)
- Salmonella paratyphi A (strain ATCC 9150 / SARB42): thiG, Thiazole synthase (Q5PK87; by sequence model)
- Salmonella paratyphi B (strain ATCC BAA-1250 / SPB7): thiG, Thiazole synthase (A9N0K2; by sequence model)
- Salmonella paratyphi C (strain RKS4594): thiG, Thiazole synthase (C0Q2S2; by sequence model)
- Salmonella schwarzengrund (strain CVM19633): thiG, Thiazole synthase (B4TQK0; by sequence model)
- Salmonella typhi: thiG, Thiazole synthase (Q8Z322; by sequence model)
- Salmonella typhimurium (strain LT2 / SGSC1412 / ATCC 700720): thiG, Thiazole synthase (Q9L9J1; by sequence model)
- Serratia proteamaculans (strain 568): thiG, Thiazole synthase (A8G8F0; by sequence model)
- Shewanella amazonensis (strain ATCC BAA-1098 / SB2B): thiG, Thiazole synthase (A1S6Q5; by sequence model)
- Shewanella baltica (strain OS155 / ATCC BAA-1091): thiG, Thiazole synthase (A3D465; by sequence model)
- Shewanella baltica (strain OS185): thiG, Thiazole synthase (A6WNR8; by sequence model)
- Shewanella baltica (strain OS195): thiG, Thiazole synthase (A9L3J3; by sequence model)
- Shewanella baltica (strain OS223): thiG, Thiazole synthase (B8EA59; by sequence model)
- Shewanella denitrificans (strain OS217 / ATCC BAA-1090 / DSM 15013): thiG, Thiazole synthase (Q12NB8; by sequence model)
- Shewanella frigidimarina (strain NCIMB 400): thiG, Thiazole synthase (Q081M2; by sequence model)
- Shewanella halifaxensis (strain HAW-EB4): thiG, Thiazole synthase (B0TS89; by sequence model)
- Shewanella loihica (strain ATCC BAA-1088 / PV-4): thiG, Thiazole synthase (A3QER0; by sequence model)
- Shewanella oneidensis (strain ATCC 700550 / JCM 31522 / CIP 106686 / LMG 19005 / NCIMB 14063 / MR-1): thiG, Thiazole synthase (Q8EEE1; by sequence model)
- Shewanella pealeana (strain ATCC 700345 / ANG-SQ1): thiG, Thiazole synthase (A8H562; by sequence model)
- Shewanella piezotolerans (strain WP3 / JCM 13877): thiG, Thiazole synthase (B8CNW1; by sequence model)
- Shewanella putrefaciens (strain CN-32 / ATCC BAA-453): thiG, Thiazole synthase (A4Y6R6; by sequence model)
- Shewanella sediminis (strain HAW-EB3): thiG, Thiazole synthase (A8FUV3; by sequence model)
- Shewanella sp. (strain ANA-3): thiG, Thiazole synthase (A0KWK2; by sequence model)
- Shewanella sp. (strain MR-4): thiG, Thiazole synthase (Q0HJ08; by sequence model)
- Shewanella sp. (strain MR-7): thiG, Thiazole synthase (Q0HUX4; by sequence model)
- Shewanella sp. (strain W3-18-1): thiG, Thiazole synthase (A1RJR5; by sequence model)
- Shewanella woodyi (strain ATCC 51908 / MS32): thiG, Thiazole synthase (B1KHI0; by sequence model)
- Shigella boydii serotype 18 (strain CDC 3083-94 / BS512): thiG, Thiazole synthase (B2TWH8; by sequence model)
- Shigella boydii serotype 4 (strain Sb227): thiG, Thiazole synthase (Q31U06; by sequence model)
- Shigella dysenteriae serotype 1 (strain Sd197): thiG, Thiazole synthase (Q32AG3; by sequence model)
- Shigella flexneri: thiG, Thiazole synthase (Q83PC0; by sequence model)
- Shigella sonnei (strain Ss046): thiG, Thiazole synthase (Q3YUZ4; by sequence model)
- Shouchella clausii (strain KSM-K16) (Alkalihalobacillus clausii): thiG, Thiazole synthase (Q5WH85; by sequence model)
- Solibacter usitatus (strain Ellin6076): thiG, Thiazole synthase (Q01NZ1; by sequence model)
- Sorangium cellulosum (strain So ce56) (Polyangium cellulosum (strain So ce56)): thiG, Thiazole synthase (A9EXF3; by sequence model)
- Staphylococcus carnosus (strain TM300): thiG, Thiazole synthase (B9DKG1; by sequence model)
- Staphylococcus epidermidis (strain ATCC 12228 / FDA PCI 1200): thiG, Thiazole synthase (Q8CN30; by sequence model)
- Staphylococcus epidermidis (strain ATCC 35984 / DSM 28319 / BCRC 17069 / CCUG 31568 / BM 3577 / RP62A): thiG, Thiazole synthase (Q5HLB4; by sequence model)
- Staphylococcus haemolyticus (strain JCSC1435): thiG, Thiazole synthase (Q4L904; by sequence model)
- Staphylococcus saprophyticus subsp. saprophyticus (strain ATCC 15305 / DSM 20229 / NCIMB 8711 / NCTC 7292 / S-41): thiG, Thiazole synthase (Q49UF2; by sequence model)
- Stenotrophomonas maltophilia (strain K279a): thiG, Thiazole synthase (B2FSD0; by sequence model)
- Stenotrophomonas maltophilia (strain R551-3): thiG, Thiazole synthase (B4STS6; by sequence model)
- Streptomyces avermitilis (strain ATCC 31267 / DSM 46492 / JCM 5070 / NBRC 14893 / NCIMB 12804 / NRRL 8165 / MA-4680): thiG, Thiazole synthase (Q82AG5; by sequence model)
- Streptomyces coelicolor (strain ATCC BAA-471 / A3(2) / M145): thiG, Thiazole synthase (Q9S2N4; by sequence model)
- Streptomyces griseus subsp. griseus (strain JCM 4626 / CBS 651.72 / NBRC 13350 / KCC S-0626 / ISP 5235): thiG, Thiazole synthase (B1VZU6; by sequence model)
- Stutzerimonas stutzeri (strain A1501) (Pseudomonas stutzeri): thiG, Thiazole synthase (A4VRK5; by sequence model)
- Sulfurihydrogenibium sp. (strain YO3AOP1): thiG, Thiazole synthase (B2V959; by sequence model)
- Sulfurimonas denitrificans (strain ATCC 33889 / DSM 1251) (Thiomicrospira denitrificans (strain ATCC 33889 / DSM 1251)): thiG, Thiazole synthase (Q30U33; by sequence model)
- Synechococcus elongatus (strain ATCC 33912 / PCC 7942 / FACHB-805) (Anacystis nidulans R2): thiG, Thiazole synthase (Q31QR1; by sequence model)
- Synechococcus sp. (strain ATCC 27144 / PCC 6301 / SAUG 1402/1) (Anacystis nidulans): thiG, Thiazole synthase (Q5N3I3; by sequence model)
- Synechococcus sp. (strain CC9605): thiG, Thiazole synthase (Q3ANJ9; by sequence model)
- Synechococcus sp. (strain CC9902): thiG, Thiazole synthase (Q3B0V2; by sequence model)
- Synechococcus sp. (strain WH7803): thiG, Thiazole synthase (A5GHR6; by sequence model)
- Synechocystis sp. (strain ATCC 27184 / PCC 6803 / Kazusa): thiO/thiG, Bifunctional protein ThiO/ThiG (Q55710)
- Syntrophobacter fumaroxidans (strain DSM 10017 / MPOB): thiG, Thiazole synthase (A0LJA4; by sequence model)
- Syntrophotalea carbinolica (strain DSM 2380 / NBRC 103641 / GraBd1) (Pelobacter carbinolicus): thiG2, Thiazole synthase 2 (Q3A6Y9; by sequence model); thiG1, Thiazole synthase 1 (Q3A7P5; by sequence model)
- Thalassiosira pseudonana (Marine diatom) (Cyclotella nana): thiG, Thiazole synthase (A0T103; by sequence model)
- Thermobifida fusca (strain YX): thiG, Thiazole synthase (Q47R37; by sequence model)
- Thermodesulfovibrio yellowstonii (strain ATCC 51303 / DSM 11347 / YP87): thiG, Thiazole synthase (B5YJ73; by sequence model)
- Thermosynechococcus vestitus (strain NIES-2133 / IAM M-273 / BP-1): thiG, Thiazole synthase (Q8DMP6; by sequence model)
- Thermus thermophilus (strain ATCC 27634 / DSM 579 / HB8): thiG, Thiazole synthase (Q5SKG7; by sequence model)
- Thermus thermophilus (strain ATCC BAA-163 / DSM 7039 / HB27): thiG, Thiazole synthase (Q72KN9; by sequence model)
- Thioalkalivibrio sulfidiphilus (strain HL-EbGR7): thiG, Thiazole synthase (B8GQT0; by sequence model)
- Thiobacillus denitrificans (strain ATCC 25259 / T1): thiG, Thiazole synthase (Q3SH10; by sequence model)
- Trichodesmium erythraeum (strain IMS101): thiG, Thiazole synthase (Q112X4; by sequence model)
- Trichormus variabilis (strain ATCC 29413 / PCC 7937) (Anabaena variabilis): thiO/thiG, Bifunctional protein ThiO/ThiG (Q3M859)
- Trieres chinensis (Marine centric diatom) (Odontella sinensis): thiG, Thiazole synthase (P49570; by sequence model)
- Variovorax paradoxus (strain S110): thiG, Thiazole synthase (C5CJH0; by sequence model)
- Vesicomyosocius okutanii subsp. Calyptogena okutanii (strain HA): thiG, Thiazole synthase (A5CVZ0; by sequence model)
- Vibrio atlanticus (strain LGP32) (Vibrio splendidus (strain Mel32)): thiG, Thiazole synthase (B7VMV3; by sequence model)
- Vibrio campbellii (strain ATCC BAA-1116): thiG, Thiazole synthase (A7N137; by sequence model)
- Vibrio cholerae serotype O1 (strain ATCC 39315 / El Tor Inaba N16961): thiG, Thiazole synthase (Q9KVS4; by sequence model)
- Vibrio cholerae serotype O1 (strain ATCC 39541 / Classical Ogawa 395 / O395): thiG, Thiazole synthase (A5F4E2; by sequence model)
- Vibrio cholerae serotype O1 (strain M66-2): thiG, Thiazole synthase (C3LPQ7; by sequence model)
- Vibrio parahaemolyticus serotype O3:K6 (strain RIMD 2210633): thiG, Thiazole synthase (Q87KF4; by sequence model)
- Vibrio vulnificus (strain CMCP6): thiG, Thiazole synthase (Q8DDL8; by sequence model)
- Vibrio vulnificus (strain YJ016): thiG, Thiazole synthase (Q7MGM7; by sequence model)
- Wigglesworthia glossinidia brevipalpis: thiG, Thiazole synthase (Q8D249; by sequence model)
- Wolinella succinogenes (strain ATCC 29543 / DSM 1740 / CCUG 13145 / JCM 31913 / LMG 7466 / NCTC 11488 / FDC 602W) (Vibrio succinogenes): thiG, Thiazole synthase (Q7M9F6; by sequence model)
- Xanthomonas campestris pv. campestris (strain 8004): thiG, Thiazole synthase (Q4UXY4; by sequence model)
- Xanthomonas campestris pv. campestris (strain ATCC 33913 / DSM 3586 / NCPPB 528 / LMG 568 / P 25): thiG, Thiazole synthase (Q8P632; by sequence model)
- Xanthomonas campestris pv. campestris (strain B100): thiG, Thiazole synthase (B0RPJ1; by sequence model)
- Xanthomonas citri pv. citri (strain 306): thiG, Thiazole synthase (Q8PHF5; by sequence model)
- Xanthomonas euvesicatoria pv. vesicatoria (strain 85-10) (Xanthomonas campestris pv. vesicatoria): thiG, Thiazole synthase (Q3BQ15; by sequence model)
- Xanthomonas oryzae pv. oryzae (strain KACC10331 / KXO85): thiG, Thiazole synthase (Q5GXE5; by sequence model)
- Xanthomonas oryzae pv. oryzae (strain MAFF 311018): thiG, Thiazole synthase (Q2P0J5; by sequence model)
- Xanthomonas oryzae pv. oryzae (strain PXO99A): thiG, Thiazole synthase (B2SWK7; by sequence model)
- Xylella fastidiosa (strain 9a5c): thiG, Thiazole synthase (Q9PF95; by sequence model)
- Xylella fastidiosa (strain Temecula1 / ATCC 700964): thiG, Thiazole synthase (Q87AE8; by sequence model)
- Yersinia enterocolitica serotype O:8 / biotype 1B (strain NCTC 13174 / 8081): thiG, Thiazole synthase (A1JII4; by sequence model)
- Yersinia pestis: thiG, Thiazole synthase (Q8ZAP9; by sequence model)
- Yersinia pestis bv. Antiqua (strain Antiqua): thiG, Thiazole synthase (Q1C1U5; by sequence model)
- Yersinia pestis bv. Antiqua (strain Nepal516): thiG, Thiazole synthase (Q1CN74; by sequence model)
- Yersinia pseudotuberculosis serotype I (strain IP32953): thiG, Thiazole synthase (Q66FP9; by sequence model)
- Yersinia pseudotuberculosis serotype IB (strain PB1/+): thiG, Thiazole synthase (B2K116; by sequence model)
- Yersinia pseudotuberculosis serotype O:1b (strain IP 31758): thiG, Thiazole synthase (A7FNH9; by sequence model)
- Yersinia pseudotuberculosis serotype O:3 (strain YPIII): thiG, Thiazole synthase (B1JJK2; by sequence model)
- Zymomonas mobilis subsp. mobilis (strain ATCC 31821 / ZM4 / CP4): thiG, Thiazole synthase (Q5NPJ8; by sequence model)

Literature: PMID:15489164, PMID:19216519, PMID:14567704, PMID:15362849, PMID:21534620, PMID:15012138
